Organism: Acinetobacter baumannii (strain AYE)

Sub-pathway: 3-deoxy-D-manno-octulosonate from D-ribulose 5-phosphate
Step 2 of 3: 2-dehydro-3-deoxyphosphooctonate aldolase, gene kdsA (ABAYE1668), UniProt B0V676, EC 2.5.1.55
  D-arabinose 5-phosphate + phosphoenolpyruvate + H2O = 3-deoxy-alpha-D-manno-2-octulosonate-8-phosphate + phosphate [RHEA:14053]
  Location: Cytoplasm
  Evidence for the pathway: by sequence model

Pathway: 3-deoxy-D-manno-octulosonate biosynthesis (carbohydrate biosynthesis) in Acinetobacter baumannii (strain AYE).
